fus (ZFIN:ZDB-GENE-040426-1010)
GO-CAM causal activity model. Organism: Danio rerio.

Annotated activities:
- fus acts causally upstream of or within axon extension [mutant phenotype: PMID 28358904]